Organism: Arabidopsis thaliana
EC: 2.1.2.1

## Function
Catalyzes the interconversion of serine and glycine.

## Reactions catalysed
L-Serine + Tetrahydrofolic acid => Water + Glycine + 5,10-Methylene-THF

Enzyme or complex: Serine hydroxymethyltransferase (Serine hydroxymethyltransferase 7, SHM7, UniProt Q84WV0)